Caption: How regulated mRNA translation mediates axon guidance. (A) Several studies support a model in which guidance cue–induced asymmetrical synthesis of cytoskeletal proteins, or their regulators, mediates attractive/repulsive responses in growth cones through the polarization of cytoskeletal dynamics (; ; ; ). (B) During midline crossing of axons, the receptor Robo 3.2 for the repulsive guidance cue Slit present at midline intermediate targets is expressed only on distal axon segments after crossing. This spatiotemporal expression pattern is formed through translational control to avoid the repulsion between the midline intermediate targets and axons that have not yet reached the midline (). The Robo3.2 transcript, which harbors a PTC, is degraded by the NMD pathway after local translation, modulating its expression levels (). (C) Axonal translation of an adhesion molecule, NF-protocadherin, is triggered by regionally expressed Sema3A in the visual pathway, resulting in increased adhesion between axons and the substrate and helping axons to turn correctly in vivo (). RBP, RNA-binding protein; Cue, guidance cue.
Paper: RNA-based mechanisms underlying axon guidance. Toshiaki Shigeoka, et al. J Cell Biol. 2013 Sep 30;202(7):991-999. PMC3787380, F1
Pathway figure: How regulated mRNA translation mediates axon guidance
